MNXR162918: Taurochenodeoxycholic acid 6alpha-hydroxylase

Reaction: taurohyocholate + NADP(+) + H2O = Taurochenodeoxycholate + O2 + NADPH
Mass and charge balanced.
Compounds:
- taurohyocholate (MNXM1094293; chebi:58874), C26H44NO7S, charge -1, SMILES C[C@H](CCC(=O)NCCS(=O)(=O)[O-])[C@H]1CC[C@H]2[C@@H]3[C@H](O)[C@H](O)[C@@H]4C[C@H](O)CC[C@]4(C)[C@H]3CC[C@]12C
- NADP(+) (MNXM5; chebi:58349), C21H25N7O17P3, charge -3, SMILES NC(=O)C1=CC=C[N+]([C@@H]2O[C@H](COP(=O)([O-])OP(=O)([O-])OC[C@H]3O[C@@H](N4C=NC5=C4N=CN=C5N)[C@H](OP(=O)([O-])[O-])[C@@H]3O)[C@@H](O)[C@H]2O)=C1
- H2O (WATER; mnx:WATER), H2O, charge 0, SMILES [H]O[H]
- Taurochenodeoxycholate (MNXM731820; biggM:tdchola), C26H45NO6S, charge 0, SMILES C[C@H](CCC(=O)NCCS(=O)(=O)O)C1CCC2C3C(CC[C@@]21C)[C@@]1(C)CC[C@@H](O)CC1C[C@H]3O
- O2 (MNXM735438; chebi:15379), O2, charge 0, SMILES O=O
- NADPH (MNXM738702; chebi:57783), C21H26N7O17P3, charge -4, SMILES NC(=O)C1=CN([C@@H]2O[C@H](COP(=O)([O-])OP(=O)([O-])OC[C@H]3O[C@@H](N4C=NC5=C4N=CN=C5N)[C@H](OP(=O)([O-])[O-])[C@@H]3O)[C@@H](O)[C@H]2O)C=CC1

The same reaction in each source database:
- BiGG TCDCA6AH (Taurochenodeoxycholic acid 6alpha-hydroxylase): H2O H2O + Nicotinamide adenine dinucleotide phosphate + Taurohyocholic acid; N-(3alpha,6alpha,7alpha-Trihydroxy-5beta-cholan-24-oyl)taurine = Nicotinamide adenine dinucleotide phosphate - reduced + O2 O2 + Taurochenodeoxycholate
